MNXR187996: reaction in the MetaNetX namespace

Reaction: 2 rRNA-fragments = a 23S rRNA + H2O
Not balanced or not checked.
Compounds:
- rRNA-fragments (MNXM1101119; seedM:cpd36941)
- a 23S rRNA (MNXM14418; metacycM:23S-rRNAs)
- H2O (WATER; mnx:WATER), H2O, charge 0, SMILES [H]O[H]

The same reaction in each source database:
- ModelSEED rxn48430: H2O + 23S-rRNAs = 2 rRNA-fragments
